Target: MRPS5
Organism: Homo sapiens
Identifier: P82675
Protein name: Small ribosomal subunit protein uS5m

Regulation collected from pathway and interaction resources:
- FOXP3 (Forkhead box protein P3) regulates transcription of MRPS5 [HTRIdb; PMID 20554955]

Intercellular roles and location: intracellular